Nudt19 (MGI:MGI:94203)
Organism: Mus musculus
Type: Gene Ontology causal activity model

Other statements:
- Nudt19 (located in mitochondrion (part of brain)) [high throughput direct assay: PMID 14651853]
- Nudt19 (located in mitochondrion (part of heart)) [high throughput direct assay: PMID 14651853]
- Nudt19 (located in mitochondrion (part of liver)) [high throughput direct assay: PMID 14651853]
- Nudt19 (located in mitochondrion (part of metanephros)) [high throughput direct assay: PMID 14651853]
- Nudt19 (located in mitochondrion) [high throughput direct assay: PMID 18614015]